Possible Homo sapiens genes, matched automatically to the figure's text: APC, LRP6, LRP5, CTNNB1, GSK3B
Possible Mus musculus genes, matched automatically to the figure's text: Apc, Lrp6, Lrp5, Ctnnb1, ras, Gsk3b

Caption: Overview of CRC development and Wnt signaling pathway. (A) CRC development is associated with a gradual accumulation of genetic alterations involving the loss of tumour suppressors (purple) or gain of oncogenic function (red). Loss of the tumour suppressor adenomatous polyposis coli (APC) facilitates the initial transition from normal epithelium to adenomas. Patient age when the driver genes are commonly mutated are also shown (). Ras, rat sarcoma virus; TGF-β, transforming growth factor-β; p53, tumour protein p53; PI3K, phosphatidylinositol 3-kinase. (B) The destruction complex, consisting of APC, AXIN, casein kinase 1α (CK1α) and glycogen synthase kinase 3β (GSK3β), induces the continuous degradation of β-catenin in the absence of Wnt signaling. The destruction complex is disassembled when Wnt ligand binds to its receptor frizzled and coreceptor lipoprotein receptor-related protein 5 or 6 (LRP5 or LRP6 respectively), or when APC is mutated, leading to the accumulation and nuclear translocation of β-catenin, and downstream Wnt signaling (). DVL, dishevelled; TCF/LEF, T cell factor/lymphoid enhancer factor.
Paper: Emerging roles for IL-25 and IL-33 in colorectal cancer tumorigenesis. Eric Jou, et al. Front Immunol. 2022;13:981479. PMC9573978, F2
Pathway figure: Emerging roles for IL-25 and IL-33 in colorectal cancer tumorigenesis
